Regulon: Rv1990c regulon
Species: Mycobacterium tuberculosis H37Rv
Database: CoryneRegNet 7
Regulator gene: transcriptional regulator

Activated targets (1):
Operon starting at Rv1989c
  - Rv1990c, transcriptional regulator: site CAACGTCACGGCGATTGTCAcGC, experimental (Minch et al. 2015), PMID 25581030

Repressed targets (23):
- fadD14 (Rv1058), fatty-acid--CoA ligase FadD14: site ACGCGATCGCGGTCA, experimental (Minch et al. 2015), PMID 25581030
- Rv1255c, HTH-type transcriptional regulator: site CGACGTCACGATCGGTGACA, experimental (Minch et al. 2015), PMID 25581030
Operon starting at Rv2464c
  - rpiB (Rv2465c), ribose-5-phosphate isomerase B: site CCAGCGACGCTTACGACAAC and CCAGCGACGCTTACGACAAC, experimental (Minch et al. 2015), PMID 25581030
- Rv2469c, hypothetical protein: site GACGCGATCTGGATCA, experimental (Minch et al. 2015), PMID 25581030
Operon starting at Rv0207c
  - Rv0208c, tRNA (guanine-N(7)-)-methyltransferase: site CCGTCATCGACAAGGT and CCGTCATCGACAAGGT, experimental (Minch et al. 2015), PMID 25581030
- nirB (Rv0252), nitrite reductase large subunit NirB: site CGTCGACAAGGACGTCA, experimental (Minch et al. 2015), PMID 25581030
- Rv0386, transcriptional regulator: site CGGCGACCATGAGCACGTC, experimental (Minch et al. 2015), PMID 25581030
- glgC (Rv1213), glucose-1-phosphate adenylyltransferase: site CAACCAGTTCGGTGACA, experimental (Minch et al. 2015), PMID 25581030
- ilvG (Rv1820), acetolactate synthase large subunit IlvG: site TCATGGCCGACATC, experimental (Minch et al. 2015), PMID 25581030
- Rv1868, hypothetical protein: site CCGGCGTCAAGGTTGCCGTC, experimental (Minch et al. 2015), PMID 25581030
- Rv1977, hypothetical protein: site AACATCCCCGACATCAGC, experimental (Minch et al. 2015), PMID 25581030
Operon starting at Rv2026c
  - dosT (Rv2027c), two component sensor histidine kinase DosT: experimental (Minch et al. 2015), PMID 25581030
Operon starting at Rv2103c
  - vapB37 (Rv2104c), antitoxin VapB37: site CAAGATTGTCGACA, experimental (Minch et al. 2015), PMID 25581030
Operon starting at Rv2223c
  - caeA (Rv2224c), carboxylesterase A: site CGACGAGTTCGCCATC and CGACGAGTTCGCCATC, experimental (Minch et al. 2015), PMID 25581030
- Rv2337c, hypothetical protein: experimental (Minch et al. 2015), PMID 25581030
- Rv2464c, DNA glycosylase: site CCAGCGACGCTTACGACAAC, experimental (Minch et al. 2015), PMID 25581030
- glbO (Rv2470), hemoglobin GlbO: experimental (Minch et al. 2015), PMID 25581030
- Rv2731, hypothetical protein: site GCCAGCAATACCGCCCACATCC, experimental (Minch et al. 2015), PMID 25581030
- Rv2991, hypothetical protein: site CCGACATCGTCATGTC, experimental (Minch et al. 2015), PMID 25581030
- Rv3179, hypothetical protein: site GCCAGCAACACACCGTTGATCGCA, experimental (Minch et al. 2015), PMID 25581030
- secA1 (Rv3240c), protein translocase subunit SecA: site TGTCGAGATCCCCGACC, experimental (Minch et al. 2015), PMID 25581030
Operon starting at Rv3302c
  - sapM (Rv3310), acid phosphatase: site CCGATGCCGTCGCAGTCA, experimental (Minch et al. 2015), PMID 25581030
- Rv3717, hypothetical protein: site CGACGTCACCGAGGTCATC, experimental (Minch et al. 2015), PMID 25581030
